Reactions of EC class 1.6.99 outside named pathways (BKMS-react)

- NADPH dehydrogenase (EC 1.6.99.1): NADPH + H+ + acceptor = NADP+ + reduced acceptor
   note: natural substrates, generic
   ids: KEGG R00282; MetaCyc NADPH-DEHYDROGENASE-RXN; BRENDA BR36924
- NADH dehydrogenase (EC 1.6.99.3): FADH2 + NAD+ = FAD + NADH + H+
   note: natural substrates
   ids: MetaCyc RXN-13750_WOP,RXN-8506; SABIO-RK 7290; BRENDA BR49750
- NADPH dehydrogenase (EC 1.6.99.1): 2-cyclohexen-1-one + NADPH + H+ = cyclohexanone + NADP+
   note: natural substrates
   ids: SABIO-RK 7130; BRENDA BS424481